superpathway of candicidin biosynthesis

Organisms with evidence: Streptomyces venezuelae, Streptomyces griseus, Arabidopsis thaliana, Solanum lycopersicum, Escherichia coli str. K-12 substr. MG1655, Streptomyces sp. FR-008, Homo sapiens, Mycobacterium tuberculosis H37Rv, Chloroflexus aurantiacus, Acidianus brierleyi, Metallosphaera sedula, Pseudomonas aeruginosa, Vibrio cholerae O1, Aggregatibacter actinomycetemcomitans, Aneurinibacillus thermoaerophilus
Source: MetaCyc
The source copy stores no step order; order and directions below are inferred from shared metabolites.

Identifier: PWY-7575
Pathway class: Antibiotic Biosynthesis
Sub-pathways: 4-aminobenzoate biosynthesis I; candicidin biosynthesis; GDP-mycosamine biosynthesis
Expected taxonomic range: Bacteria

Steps:
1. chorismate + L-glutamine => 4-amino-4-deoxychorismate + L-glutamate (EC 2.6.1.85; PABASYN-RXN)
   enzyme: 4-amino-4-deoxychorismate synthase [Streptomyces venezuelae], encoded by cmlB (SVEN_0920)
   enzyme: 4-amino-4-deoxychorismate synthase [Streptomyces griseus], encoded by pabAB (P32483)
   enzyme: aminodeoxychorismate synthase [Arabidopsis thaliana], encoded by ADCS (At2g28880); located in mitochondrion
   enzyme: aminodeoxychorismate synthase [Solanum lycopersicum], encoded by ADCS (Solyc04g049360); located in chromoplast
   enzyme: 4-amino-4-deoxychorismate synthase [Escherichia coli], encoded by pabB (b1812) + pabA (b3360); cofactors: Mg2+; inhibited by 6-diazo-5-oxo-L-norleucine, (3S)-3-(1-carboxylatoethenoxy)cyclohepta-1,6-diene-1-carboxylate; located in cytosol
2. 4-amino-4-deoxychorismate => H+ + 4-aminobenzoate + pyruvate (EC 4.1.3.38; ADCLY-RXN)
   enzyme: 4-amino-4-deoxychorismate lyase [Streptomyces sp. FR-008], encoded by pabC-1 (Q6W5R4), pabC-2 (B8Y8J0); cofactors: pyridoxal 5'-phosphate
   enzyme: aminodeoxychorismate lyase [Escherichia coli], encoded by pabC (b1096); cofactors: pyridoxal 5'-phosphate; located in cytosol
   enzyme: aminodeoxychorismate lyase [Arabidopsis thaliana], encoded by ADCL (At5g57850); located in chloroplast
   enzyme: aminodeoxychorismate lyase, gene not recorded (protein ADCL subunits)
   enzyme: aminodeoxychorismate lyase [Solanum lycopersicum], encoded by ADCL
3. 4-aminobenzoate + ATP + coenzyme A => 4-aminobenzoyl-CoA + ADP + phosphate (EC 6.2.1.-; RXN-12161)
   enzyme: 4-aminobenzoate--CoA ligase [Streptomyces sp. FR-008], encoded by fscA (Q6W5Q3)
4. acetyl-CoA + a [carboxyl-carrier protein dimer]-N6-carboxybiotinyl-L-lysine => malonyl-CoA + a [biotin carboxyl-carrier-protein dimer]-N6-biotinyl-L-lysine (EC 2.1.3.15; RXN0-5055)
   enzyme: acetyl-CoA carboxylase [Arabidopsis thaliana], encoded by ACCD (AtCg00500) + CAC3 (At2g38040); located in chloroplast
   enzyme: biotin carboxylase [Homo sapiens], encoded by ACC2 (O00763); located in membrane, mitochondrion, nucleus, cytoplasm
   enzyme: acetyl/propionyl-coa carboxylase alpha chain [Mycobacterium tuberculosis], encoded by accD6 (Rv2247) + accA3 (Rv3285)
   enzyme: acetyl-CoA carboxyltransferase [Chloroflexus aurantiacus], encoded by accD (Caur_1648) + accA (A9WBQ8)
   enzyme: acetyl-CoA carboxylase [Homo sapiens], encoded by ACC1 (Q13085); located in cytoskeleton, cytosol, mitochondrion, cytoplasm, nucleolus
   enzyme: acetyl CoA carboxytransferase [Acidianus brierleyi], encoded by accB (Q877I4) + accC (Q877I5) + pccB (Q877I3); activated by Mg2+ (allosteric); inhibited by (R)-methylmalonyl-CoA, succinyl-CoA, coenzyme A, malonyl-CoA
   enzyme: acetyl-CoA carboxyltransferase [Escherichia coli], encoded by accA (b0185) + accD (b2316); inhibited by dethiobiotin (noncompetitive), an acyl-[acyl-carrier protein], moiramide B (competitive), a pyrrolidine dione; located in cytosol
   enzyme: acetyl-CoA carboxytransferase [Metallosphaera sedula], encoded by Msed_1375 (A4YGI1) + Msed_0148 (A4YD23) + Msed_0147 (A4YD22)
5. 4-aminobenzoyl-CoA + 15 malonyl-CoA + 4 (S)-methylmalonyl-CoA + 28 NADPH + 47 H+ => candicinolide + 20 coenzyme A + 15 CO2 + 16 H2O + 28 NADP+ (EC 2.3.1.-; RXN-15954)
   enzyme: candicidin polyketide synthase [Streptomyces sp. FR-008], encoded by fscA (Q6W5Q3) + fscB (Q6W5P9) + fscC (Q6W5Q0) + fscD (Q6W5P6) + fscE (Q6W5P7) + fscTE (Q6W5Q5)
   follows step 3
6. candicinolide + 3 oxygen + 6 reduced ferredoxin [iron-sulfur] cluster + 5 H+ => 18-carboxy candicinolide + 4 H2O + 6 oxidized ferredoxin [iron-sulfur] cluster (EC 1.14.15.-; RXN-15975)
   enzyme: candicinolide 18-monooxygenase [Streptomyces sp. FR-008], encoded by fscP (Q6W5Q7)
7. 18-carboxy candicinolide + oxygen + a reduced unknown electron carrier => demycosaminyl-candicidin III + H2O + an oxidized unknown electron carrier (RXN-12162)
   enzyme: 18-carboxy candicinolide monooxygenase [Streptomyces sp. FR-008], encoded by fscO (Q6W5R5)
8. GDP-α-D-mannose => GDP-4-dehydro-α-D-rhamnose + H2O (EC 4.2.1.47; GDPMANDEHYDRA-RXN)
   enzyme: GDP-mannose 4,6-dehydratase [Escherichia coli], encoded by gmd (b2053); cofactors: NADP+; activated by Mg2+, Ca2+; inhibited by GDP-L-fucose (competitive), p-chloromercuriphenylsulfonate, GDP-α-D-glucose; located in cytosol
   enzyme: GDP-D-mannose dehydratase, gene not recorded; cofactors: NADP+
   enzyme: GDP-D-mannose 4,6-dehydratase [Pseudomonas aeruginosa], encoded by gmd (PA5453); cofactors: NAD(P)H
   enzyme: GDP-mannose 4,6-dehydratase [Streptomyces sp. FR-008], encoded by fscMIII (Q6W5P5)
   enzyme: GDP-D-mannose 4,6-dehydratase [Vibrio cholerae], encoded by rfbD (VC_0243)
   enzyme: GDP-mannose 4,6-dehydratase [Arabidopsis thaliana], encoded by MUR1 (At3g51160); cofactors: NADPH
   enzyme: GDP-α-D-mannose 4,6-dehydratase [Aggregatibacter actinomycetemcomitans], encoded by gmd (Q9JRN5)
   enzyme: GDP-mannose 4,6-dehydratase [Aneurinibacillus thermoaerophilus], encoded by gmd
9. GDP-4-dehydro-α-D-rhamnose => GDP-3-dehydro-6-deoxy-α-D-mannose (RXN-15969)
   enzyme: GDP-4-dehydro-6-deoxy-mannose-3,4-isomerase, gene not recorded
10. GDP-3-dehydro-6-deoxy-α-D-mannose + an aminated amino group donor => GDP-mycosamine + a deaminated amino group donor (EC 2.6.1.-; RXN-15970)
   enzyme: GDP-3-dehydro-6-deoxymannose aminotransferase [Streptomyces sp. FR-008], encoded by fscMII (Q6W5Q8); cofactors: pyridoxal 5'-phosphate
11. GDP-mycosamine + demycosaminyl-candicidin III => candicidin III + GDP + H+ (EC 2.4.1.-; RXN-15971)
   enzyme: mycosamine glycosyltransferase [Streptomyces sp. FR-008], encoded by fscMI (Q6W5Q9)
   follows step 7

Genes (37): cmlB, pabAB, ADCS, pabB, pabA, pabC-1, pabC, pabC-2, ADCL, fscA, ACCD, CAC3, ACC2, accD6, accA3, accD, accA, ACC1, accB, accC, pccB, Msed_1375, Msed_0148, Msed_0147, fscB, fscC, fscD, fscE, fscTE, fscP, fscO, gmd, fscMIII, rfbD, MUR1, fscMII, fscMI
